plata_orig_xml (BioModels MODEL2408040005): Lipids InositolPhosphateMetabolism
Organism: an unnamed organism
13 reactions and 8 genes.

- H2O + 1D-myo-Inositol 1,3,4,5-tetrakisphosphate => 1D-myo-Inositol 1,3,4-trisphosphate + Phosphate in the cytoplasm. inositol-polyphosphate 5-phosphatase (EC 3.1.3.56), encoded by (PF07_0024) or (PF13_0285).
- H2O + 1D-myo-Inositol 1,3,4-trisphosphate => 1D-myo-Inositol 3,4-bisphosphate + Phosphate in the cytoplasm. inositol-1,4-bisphosphate 1-phosphatase (EC 3.1.3.57), no gene assigned.
- D Glucose 6 phosphate => 1D myo Inositol 1 phosphate in the cytoplasm. inositol-3-phosphate synthase (EC 5.5.1.4), encoded by PFE0585c.
- H2O + 1D myo Inositol 1 phosphate => myo_Inositol + Phosphate in the cytoplasm. inositol-phosphate phosphatase (EC 3.1.3.25), no gene assigned.
- 0.01 CDPdiacylglycerol + myo_Inositol => CMP + H + 0.01 phosphatidyl 1D myo inositol in the cytoplasm. CDP-diacylglycerol-inositol 3-phosphatidyltransferase (EC 2.7.8.11), encoded by MAL13P1_82.
- ATP + 0.01 phosphatidyl 1D myo inositol => ADP + H + 0.01 phosphatidyl 1D myo 3 inositol in the cytoplasm. phosphatidylinositol 3-kinase (EC 2.7.1.137), encoded by PFE0765w.
- ATP + 0.01 phosphatidyl 1D myo inositol => ADP + H + 0.01 phosphatidyl 1D myo 4 inositol in the cytoplasm. 1-phosphatidylinositol 4-kinase (EC 2.7.1.67), encoded by PFE0485w.
- ATP + 0.01 phosphatidyl 1D myo 4 inositol => ADP + H + 0.01 1 Phosphatidyl D myo inositol 4 5 bisphosphate in the cytoplasm. 1-phosphatidylinositol-4-phosphate 5-kinase (EC 2.7.1.68), no gene assigned.
- H2O + 0.01 1 Phosphatidyl D myo inositol 4 5 bisphosphate => 0.01 diacylglycerol + H + 1D myo Inositol 1 4 5 trisphosphate in the cytoplasm. phosphoinositide phospholipase C (EC 3.1.4.11), encoded by PF10_0132.
- ATP + 1D myo Inositol 1 4 5 trisphosphate => ADP + H + 1D-myo-Inositol 1,4,5,6-tetrakisphosphate in the cytoplasm. inositol-polyphosphate multikinase (EC 2.7.1.151), encoded by PF13_0089.
- ATP + 1D-myo-Inositol 1,4,5,6-tetrakisphosphate => ADP + H + 1D-myo-Inositol 1,3,4,5,6-pentakisphosphate in the cytoplasm. inositol-polyphosphate multikinase (EC 2.7.1.151), encoded by PF13_0089.
- H2O + 1D myo Inositol 1 4 5 trisphosphate => 1D-myo-Inositol 1,4-bisphosphate + Phosphate in the cytoplasm. inositol-polyphosphate 5-phosphatase (EC 3.1.3.56), encoded by (PF07_0024) or (PF13_0285).
- H2O + 1D-myo-Inositol 1,4-bisphosphate => 1D-myo-Inositol 4-phosphate + Phosphate in the cytoplasm. inositol-1,4-bisphosphate 1-phosphatase (EC 3.1.3.57), no gene assigned.